a 3-O-{beta-D-Gal-(1->3)-[beta-D-Gal-(1->4)-beta-D-GlcNAc-(1->6)]-alpha-D-GalNAc}-L-seryl-[protein] + 2 UDP-N-acetyl-alpha-D-glucosamine = a 3-O-{alpha-D-GlcNAc-(1->4)-beta-D-Gal-(1->3)-[alpha-D-GlcNAc-(1->4)-beta-D-Gal-(1->4)-beta-D-GlcNAc-(1->6)]-alpha-D-GalNAc}-L-seryl-[protein] + 2 UDP + 2 H(+)
Rhea reaction RHEA:86043

Left side:
- a 3-O-{beta-D-Gal-(1->3)-[beta-D-Gal-(1->4)-beta-D-GlcNAc-(1->6)]-alpha-D-GalNAc}-L-seryl-[protein]: GENERIC:20708; reactive part a 3-O-{beta-D-Gal-(1->3)-[beta-D-Gal-(1->4)-beta-D-GlcNAc-(1->6)]-alpha-D-GalNAc}-L-serine residue (CHEBI:235341)
- 2 x UDP-N-acetyl-alpha-D-glucosamine [UDP-N-acetyl-α-D-glucosamine(2−)]: CHEBI:57705; formula C17H25N3O17P2, charge -2; SMILES CC(=O)N[C@H]1[C@@H](OP(=O)([O-])OP(=O)([O-])OC[C@H]2O[C@@H](n3ccc(=O)[nH]c3=O)[C@H](O)[C@@H]2O)O[C@H](CO)[C@@H](O)[C@@H]1O
Right side:
- a 3-O-{alpha-D-GlcNAc-(1->4)-beta-D-Gal-(1->3)-[alpha-D-GlcNAc-(1->4)-beta-D-Gal-(1->4)-beta-D-GlcNAc-(1->6)]-alpha-D-GalNAc}-L-seryl-[protein]: GENERIC:20707; reactive part a 3-O-{alpha-D-GlcNAc-(1->4)-beta-D-Gal-(1->3)-[alpha-D-GlcNAc-(1->4)-beta-D-Gal-(1->4)-beta-D-GlcNAc-(1->6)]-alpha-D-GalNAc}-L-serine residue (CHEBI:235340)
- 2 x UDP [UDP(3−)]: CHEBI:58223; formula C9H11N2O12P2, charge -3; SMILES O=c1ccn([C@@H]2O[C@H](COP(=O)([O-])OP(=O)([O-])[O-])[C@@H](O)[C@H]2O)c(=O)[nH]1
- 2 x H(+) [hydron]: CHEBI:15378; formula H, charge 1; SMILES [H+]
Reaction SMILES (left to right): *N[C@@H](CO[C@H]1O[C@H](CO[C@@H]2O[C@H](CO)[C@@H](O[C@@H]3O[C@H](CO)[C@H](O)[C@H](O)[C@H]3O)[C@H](O)[C@H]2NC(C)=O)[C@H](O)[C@H](O[C@@H]2O[C@H](CO)[C@H](O)[C@H](O)[C@H]2O)[C@H]1NC(C)=O)C(*)=O.CC(=O)N[C@H]1[C@@H](OP(=O)([O-])OP(=O)([O-])OC[C@H]2O[C@@H](N3C=CC(=O)NC3=O)[C@H](O)[C@@H]2O)O[C@H](CO)[C@@H](O)[C@@H]1O.CC(=O)N[C@H]1[C@@H](OP(=O)([O-])OP(=O)([O-])OC[C@H]2O[C@@H](N3C=CC(=O)NC3=O)[C@H](O)[C@@H]2O)O[C@H](CO)[C@@H](O)[C@@H]1O>>*N[C@@H](CO[C@H]1O[C@H](CO[C@@H]2O[C@H](CO)[C@@H](O[C@@H]3O[C@H](CO)[C@H](O[C@H]4O[C@H](CO)[C@@H](O)[C@H](O)[C@H]4NC(C)=O)[C@H](O)[C@H]3O)[C@H](O)[C@H]2NC(C)=O)[C@H](O)[C@H](O[C@@H]2O[C@H](CO)[C@H](O[C@H]3O[C@H](CO)[C@@H](O)[C@H](O)[C@H]3NC(C)=O)[C@H](O)[C@H]2O)[C@H]1NC(C)=O)C(*)=O.O=C1C=CN([C@@H]2O[C@H](COP(=O)([O-])OP(=O)([O-])[O-])[C@@H](O)[C@H]2O)C(=O)N1.O=C1C=CN([C@@H]2O[C@H](COP(=O)([O-])OP(=O)([O-])[O-])[C@@H](O)[C@H]2O)C(=O)N1.[H+].[H+]
Status: approved, chemically balanced.
Specific form of: a beta-D-galactoside + UDP-N-acetyl-alpha-D-glucosamine = an N-acetyl-alpha-D-glucosaminyl-(1->4)-beta-D-galactosyl derivative + UDP + H(+) (RHEA:85983)

Enzymes curated in Swiss-Prot (2 proteins, 2 organisms):
- Homo sapiens (Human): A4GNT, Alpha-1,4-N-acetylglucosaminyltransferase (Q9UNA3; physiological direction left-to-right; experimental; PMID:10430883)
- Mus musculus (Mouse): A4gnt, Alpha-1,4-N-acetylglucosaminyltransferase (Q14BT6; physiological direction left-to-right; experimental; PMID:22307328)

Literature: PMID:10430883, PMID:22307328
